XBP-1 in the UPR Signaling Pathway
The Role of XBP-1 in Tumorigenicity. Ayesha N. Shajahan, et al. Drug News Perspect. ;22(5):241-246. PMC3510657, F1

Schematic diagram of XBP-1 in the UPR Signaling Pathway. XBP-1 is located at a critical junction in this pathway that controls pro-death and pro-survival signals.

Possible Homo sapiens genes, matched automatically to the figure's text: ATF4, REL, NFKB1, ATF6, RELA, NFKB2, MAPK10, BCL2, EIF2AK3, RELB, MAPK8, MAPK9, DDIT3
